Organism: Homo sapiens

Regulation collected from pathway and interaction resources:
MAP2K5 (Dual specificity mitogen-activated protein kinase kinase 5) activates [this gene product] [Cui2007, HINT, HPRD, HuRI, IntAct, KEGG, Kinexus, Lit-BM-17, NCI-PID, NetPath, PhosphoSite, REACH, Reactome, SIGNOR, SPIKE, SignaLink3, Sparser, Wang, iPTMnet, phosphoELM; PMID 23382384, 24975362, 32707033, 33961781, 7759517, 32296183, 11739740, 9790194, 7646528, 11544482, 12011113, 15917464, 20667468, 25861671, 29416689, 29483645, 30132833, 32023850, 34404896, 11782488, 12912994, 23612709, 12628002, 16189514, 11242034, 23331499]
[this gene product] ([this gene product]) activates [this gene product] [HINT, Kinexus, NetPath, PhosphoSite, SIGNOR, iPTMnet; PMID 23382384, 7759517, 12628002, 11158308, 12637502, 21924351, 22267842, 25689862, 34619528, 20667468]
GJA1 (Gap junction alpha-1 protein) activates [this gene product] [CancerCellMap, HPRD, NetPath, SPIKE, Wang; PMID 12637502, 8631994, 9535905, 9535909, 16189514]
MAPK1 (Mitogen-activated protein kinase 1) acts on [this gene product] [PhosphoSite, iPTMnet; PMID 29483645, 30132833, 31201162]
BRAF (Serine/threonine-protein kinase B-raf) activates [this gene product] [IntAct, REACH, SIGNOR, Sparser; PMID 35512704, 29483645]
PRKCZ (Protein kinase C zeta type) inhibits [this gene product] [KEGG, Lit-BM-17, NetPath, iPTMnet; PMID 20538799, 11158308]
SGK1 (Serine/threonine-protein kinase Sgk1) acts on [this gene product] [HPRD, Lit-BM-17, PhosphoPoint, SPIKE; PMID 11254654, 16189514]
CDK5 (Cyclin-dependent kinase 5) activates [this gene product] [PhosphoNetworks, REACH, RLIMS-P, SIGNOR, Sparser, Wang; PMID 27735944]
DUSP6 (Dual specificity protein phosphatase 6) inhibits [this gene product] [Reactome, SIGNOR; PMID 18280112]
PTPRR (Receptor-type tyrosine-protein phosphatase R) inhibits [this gene product] [CancerCellMap, DEPOD, HPRD, NetPath, SIGNOR; PMID 12042304]
Signalling regulators without a cited paper, each activates [this gene product]: AGER, CAMK2B, FYN, IL6, JAK2, MAP2K6, PAK1, PDPK1, PRKG1, SRPK1, STK38 [Wang]; NTRK1, PIK3CA [Cui2007, Wang]
Signalling regulators without a cited paper, each acts on [this gene product]: MAPK3, RPS6KA1 [PhosphoSite, iPTMnet]
MEF2A (Myocyte-specific enhancer factor 2A) induces transcription of [this gene product] [ExTRI, TRRUST, DoRothEA confidence D; PMID 12574153, 16166637, 18073218]
MEF2C (Myocyte-specific enhancer factor 2C) induces transcription of [this gene product] [ExTRI, KEGG, TRRUST, DoRothEA confidence D; PMID 11158308, 11160424, 15085188]
Transcription factors without a cited paper, each regulates transcription of [this gene product]: FOS [KEGG, PAZAR, DoRothEA confidence D]
hsa-miR-143 targets the mRNA of [this gene product] [miR2Disease, miRDeathDB, miRTarBase, miRecords; PMID 19464056, 15504739, 16966691, 16969504, 17504027, 17892514, 19843160, 19855844, 21901135, 22374674, 23276710, 25477374, 19439999]
hsa-miR-143* targets the mRNA of [this gene product] [miRDeathDB; PMID 19464056]
hsa-miR-200b-3p targets the mRNA of [this gene product] [miRTarBase; PMID 27545608]
Small molecules without a cited paper, each acts on [this gene product]: 216239 [CancerDrugsDB]
Phosphorylation at Thr28 by [this gene product] [PhosphoSite]
Phosphorylation at Thr219 by MAP2K5 [HPRD, NCI-PID, PhosphoSite, REACH, Reactome, SIGNOR, Sparser, phosphoELM; PMID 11544482, 12011113, 15917464, 20667468, 25861671, 29416689, 29483645, 32023850, 34404896]; BRAF [REACH, SIGNOR; PMID 29483645]
Dephosphorylation at Tyr221 by PTPRR [DEPOD, SIGNOR; PMID 12042304]
Phosphorylation at Tyr221 by MAP2K5 [HPRD, NCI-PID, PhosphoSite, REACH, Reactome, SIGNOR, phosphoELM; PMID 11544482, 12011113, 15917464, 20667468, 29483645, 32023850, 34404896]; BRAF [REACH, SIGNOR; PMID 29483645]; PTPRR [SIGNOR; PMID 12042304]
Phosphorylation at Ser421 by [this gene product] [PhosphoSite]
Phosphorylation at Ser433 by [this gene product] [PhosphoSite]
Phosphorylation at Ser496 by [this gene product] [PhosphoSite]; RPS6KA1 [PhosphoSite]
Phosphorylation at Ser567 by [this gene product] [SIGNOR; PMID 20667468]
Phosphorylation at Ser731 by [this gene product] [HPRD, PhosphoSite, RLIMS-P, SIGNOR; PMID 20667468, 25861671]
Phosphorylation at Thr733 by [this gene product] [HPRD, PhosphoSite, RLIMS-P, SIGNOR; PMID 20667468, 25689862]; CDK5 [REACH, RLIMS-P, SIGNOR, Sparser; PMID 27735944]; MAPK3 [PhosphoSite]; MAPK1 [PhosphoSite]
Phosphorylation at Ser770 by [this gene product] [PhosphoSite, RLIMS-P; PMID 25689862, 26701851]
Phosphorylation at Ser772 by [this gene product] [PhosphoSite]
Phosphorylation at Ser774 by [this gene product] [PhosphoSite, RLIMS-P; PMID 27713878]
Phosphorylation at Ser803 by [this gene product] [SIGNOR; PMID 20667468]
Binding partners, no direction known: APP [HINT, InnateDB; PMID 21244100, 21832049]; CCND1 [KEGG]; ELK1 [KEGG]; GOLGB1 [SPIKE; PMID 20936779]; JUN [KEGG]; MT-CO2 [KEGG]; PTGS2 [KEGG]

Intercellular roles and location: extracellular, intracellular, receptor
NetPath pathways: Advanced glycation end-products (AGE/RAGE); Brain-derived neurotrophic factor (BDNF); Epidermal growth factor receptor (EGFR); Fibroblast growth factor-1 (FGF1); Gastrin; Kit Receptor; Oncostatin-M (OSM); Prolactin; T Cell Receptor (TCR)
SignaLink pathways: Receptor tyrosine kinase

Target: MAPK7
Identifier: Q13164
Protein name: Mitogen-activated protein kinase 7